HERPUD1 (homocysteine-inducible, endoplasmic reticulum stress-inducible, ubiquitin-like domain member 1)
Signalling relations curated in SPIKE. Organism: Homo sapiens.

Upstream: NF-Y activates (+) HERPUD1 by transcription regulation. See also: Kokamw, k et al. 2001. 276: 9199-9205 [Ceribelli 2006, PMID 16721047]
Upstream: MYC inhibits (-) HERPUD1 by transcription regulation. MYC putative target genes [Zeller 2006, PMID 17093053]
Interacts with: IMPA2 (IP) [PMID 16713569]; UBXN6 (IP) [PMID 18656546]; TOLLIP (Y2H) [PMID 20936779]; EWSR1 (IP) [PMID 16189514, 16713569]; RPA2 (IP) [PMID 16169070, 16713569]; USP7 (IP) [PMID 16713569]; PSEN1 (IP) [PMID 16713569]; CD58 (IP) [PMID 16169070, 16713569]